# KIF1A
Type: protein
Organism: Homo sapiens
Identifier: Q12756
Protein name: Kinesin-like protein KIF1A

Curated causal relations that act on it:
1. CALM1 (Calmodulin-1) up-regulates the activity of KIF1A by binding.
  Evidence (PMID 30021165; Rattus norvegicus, pyramidal neuron): To better understand how KIF1A-driven dense core vesicle (DCV) transport is regulated, we identified the KIF1A interactome and focused on three binding partners, the calcium binding protein calmodulin (CaM) and two synaptic scaffolding proteins: liprin-α and TANC2. We showed that calcium, acting via CaM, enhances KIF1A binding to DCVs and increases vesicle motility. We show that Ca2+/CaM-dependent modulation on KIF1A allows for binding to vesicular cargo. Our results indicate that at low calcium concentrations, the tail domain of KIF1A does not bind to vesicular cargo, whereas at high calcium concentrations, CaM binds KIF1A, allowing for subsequent DCV motility.
2. CALM2 (Calmodulin-2) up-regulates the activity of KIF1A by binding.
  Evidence (PMID 30021165; Rattus norvegicus, pyramidal neuron): To better understand how KIF1A-driven dense core vesicle (DCV) transport is regulated, we identified the KIF1A interactome and focused on three binding partners, the calcium binding protein calmodulin (CaM) and two synaptic scaffolding proteins: liprin-α and TANC2. We showed that calcium, acting via CaM, enhances KIF1A binding to DCVs and increases vesicle motility. In contrast, liprin-α and TANC2 are not part of the KIF1A-cargo complex but capture DCVs at dendritic spines
3. CALM3 (Calmodulin-3) up-regulates the activity of KIF1A by binding.
  Evidence (PMID 30021165; Rattus norvegicus, pyramidal neuron): To better understand how KIF1A-driven dense core vesicle (DCV) transport is regulated, we identified the KIF1A interactome and focused on three binding partners, the calcium binding protein calmodulin (CaM) and two synaptic scaffolding proteins: liprin-α and TANC2. We showed that calcium, acting via CaM, enhances KIF1A binding to DCVs and increases vesicle motility. In contrast, liprin-α and TANC2 are not part of the KIF1A-cargo complex but capture DCVs at dendritic spines. we can conclude that TANC2 and liprin-α are enriched in dendritic spines and interact with various synaptic proteins. TANC2 and Liprin-α2 Act as Immobile Postsynaptic Posts Able to Recruit KIF1A in a Subset of Dendritic Spines
4. Liprin-alpha (protein family: PPFIA3, PPFIA2, PPFIA1) up-regulates the activity of KIF1A by binding.
  Evidence (PMID 30021165; Rattus norvegicus, pyramidal neuron): Kinesin-3 Family Member KIF1A Interacts with Liprin-α and TANC2. TANC2 and Liprin-α Recruit KIF1A-Driven DCVs in Dendritic Spines. Upon Ca2+/CaM binding, KIF1A is activated, allowing for DCV loading and motility. KIF1A-driven DCVs are recruited in dendritic spines by liprin-α and TANC2, which ensure a precise mechanism of synaptic tagging for the vesicles.
5. TANC2 (Protein TANC2) up-regulates the activity of KIF1A by binding.
  Evidence (PMID 30021165; Rattus norvegicus, pyramidal neuron): Kinesin-3 Family Member KIF1A Interacts with Liprin-α and TANC2. TANC2 and Liprin-α Recruit KIF1A-Driven DCVs in Dendritic Spines. Upon Ca2+/CaM binding, KIF1A is activated, allowing for DCV loading and motility. KIF1A-driven DCVs are recruited in dendritic spines by liprin-α and TANC2, which ensure a precise mechanism of synaptic tagging for the vesicles.